MNXR198674: reaction in the MetaNetX namespace

Reaction: 2-oxopent-4-enoate = (2Z)-2-hydroxypenta-2,4-dienoate
Mass and charge balanced.
Compounds:
- 2-oxopent-4-enoate (MNXM1364411; chebi:11641), C5H5O3, charge -1, SMILES C=CCC(=O)C(=O)[O-]
- (2Z)-2-hydroxypenta-2,4-dienoate (MNXM1364412; chebi:67152), C5H5O3, charge -1, SMILES C=C/C=C(\O)C(=O)[O-]
EC numbers: 5.3.2.M1

The same reaction in each source database:
- MetaCyc RXN-7282: 2-oxopent-4-enoate <=> (2Z)-2-hydroxypenta-2,4-dienoate
